Renin angiotensin system enzymatic cascade depicting primary receptor systems, biological actions of Angiotensin 2 and Ang-(1–7) and balance between ACE and ACE2
The dual impact of ACE2 in COVID-19 and ironical actions in geriatrics and pediatrics with possible therapeutic solutions. Tapan Behl, et al. Life Sci. 2020 Sep 15;257:118075-118075. PMC7347488, F1

Renin angiotensin system enzymatic cascade depicting primary receptor systems, biological actions of Angiotensin 2 and Ang-(1–7) and balance between ACE and ACE2. a) RAS system demonstrating metabolic pathway of angiotensin peptide, as an initiator compound, cleaved to form Ang 1, by renin (kidney). This is followed by cleavage of Ang 1 to Ang 2, by ACE, followed by ACE2 mediated cleavage of Ang 2 to Ang-(1–7). Ang 2 acts on AT1 and AT2 receptors, while Ang-(1–7) acts on Mas receptors, and antagonizes the actions of Ang 2/AT1R axis. b) Curbed levels of ACE2 results in shifting of balance, in the RAS, towards Ang 2/AT1R axis (activator), facilitating infection progression. Enhanced ACE2 levels, by rhACE2, ACE2 activators or gene therapy, shifts the balance towards Ang-(1–7)/MasR axis (inhibitor), resulting in protection from the viral infection.

Automatic matches of the figure's words to Homo sapiens gene names (unchecked): ACE2, ACE, AR
